A compound

[Properties]
* Formula: C17H12
* Exact mass: 216.0939
* Mol weight: 216.28

The compound described above: 3-Methylfluoranthene
KEGG compound C19455

[Cross-references]
* CAS: 1706-01-0
* PubChem: 124490127
* ChEBI: 82491
